Altered, cholesterol metabolism leads to Reduced number of oligodendrocytes
Key event relationship 3189, AOP-Wiki
Upstream event: Altered, cholesterol metabolism
Downstream event: Reduced number of oligodendrocytes

Part of:
- Reduced oligodendrocyte differentiation during neurodevelopment leading to impaired learning and memory (AOP 525)